Tetrachlorodibenzodioxin
Cyprinus carpio, Comparative Toxicogenomics Database, MeSH D013749

Interactions in context:
- Tetrachlorodibenzodioxin results in increased expression of and results in increased activity of CYP1A protein (PMID 10478856)
